CTP biosynthesis via salvage pathway in Ureaplasma parvum serovar 3 (strain ATCC 700970)

Class: Pyrimidine metabolism

Sub-pathway: CTP from cytidine
Step 1 of 3: Uridine kinase, gene udk (UU332), UniProt Q9PQF9, EC 2.7.1.48
  uridine + ATP = UMP + ADP + H(+) [RHEA:16825]
  cytidine + ATP = CMP + ADP + H(+) [RHEA:24674]
  Location: Cytoplasm
  Evidence for the pathway: by sequence model
